A KEGG ortholog group

Pathways:
  Phagosome (map04145)
  NOD-like receptor signaling pathway (map04621)
  Staphylococcus aureus infection (map05150)
  Transcriptional misregulation in cancer (map05202)

The ortholog described above: defensin, alpha
KEGG ortholog K05230
Symbol: DEFA

Genes in model organisms:
  Homo sapiens (human): DEFA1, DEFA3, DEFA4, DEFA5, DEFA6, DEFA1B
  Mus musculus (house mouse): Defa30, Defa35, Defa41, Defa40, Defa27, Defa32, Defa37, Defa34, Defa2, AY761185, Defa33, Defa36, Defa1, Defa29, Defa-rs10, Defa-rs12, Defa-rs2, Defa-rs4, Defa31, Defa25, Defa3, Defa4, Defa5, Defa6, Defa17, Defa39, Defa22, Defa23, Defa24, Defa28, Defa26, Defa38, Defa21, Defa42, Defa43, Defa20
  Rattus norvegicus (rat): Np4, Defa5, Defa24, Defa9, Ratnp-3b, Defal1, Defa6, Defa8, Defa3

Cross-references:
  TC: 1.C.19.1

References:
  Lehrer RI. Primate defensins. Nat Rev Microbiol 2:727-38 (2004) doi:10.1038/nrmicro976
